Low molecular weight peptides from monkfish (Lophius litulon) roe on immune response in immunosuppressed mice
Effects of low molecular weight peptides from monkfish (Lophius litulon) roe on immune response in immunosuppressed mice. Zhexin Ren, et al. Front Nutr. 2022;9:929105. PMC9532971, F8

A potential signaling pathway involved in the immune-enhancement of CTX-induced immunosuppressed mice.

Automatic matches of the figure's words to Homo sapiens gene names (unchecked): TLR4, NFKB1, NFKBIA, ABCC1, MARCKSL1, WLS, CRK, MAPK14, MAPK1, AIMP2, GRAP2, AHSA1, POLDIP2, MAPK11, MAPK12, MAPK13, MAPK8, MAPK9, MAPK10, EPHB2, MAPK3, IL6, IL1B, TNF
